Pathway figure: Flavonoid synthesis in blue-grained wheat under UV-B
Paper: UV-B induced flavonoid accumulation and related gene expression in blue- grained wheat at different periods of time. Li Li, et al. Front Plant Sci. 2024;15(NA). PMC11684391, F11

Caption: Mechanism of flavonoid synthesis in blue-grained wheat under UV-B. The figure is based on the flavonoid synthesis pathway, labelled as constructed by key nodes of metabolites and genes in colored wheat under UV-B irradiation, with key enzyme cleavage sites in blue font, and the red color of the gene heatmap of the enzyme cleavage sites representing higher gene expression, and the metabolites in the flavonoid synthesis pathway in black, with the degree of redness representing the higher metabolite content. FLS, flavonol synthase; CYP75A, flavonoid 3’, 5’-hydroxylase; CYP73A, trans-cinnamate 4-monooxygenase; CHI, chalcone isomerase; F3H, flavonoid3’-hydroxylase; ANS, Anthocyanidin synthase; DFR, Dihydroflavonol reductase
